Curated chemical-gene interactions, Comparative Toxicogenomics Database
Organism: Sus scrofa

The compound results in increased expression of protein:
- CAPN2, CASP12, HSP90B1 (PMID 16920763)
- CALR, HSPA5 (PMID 16005169)

The compound results in increased cleavage of protein:
- CASP12, CASP3 (PMID 16005169)
- CAPN2 (PMID 16920763)

The compound results in decreased expression of protein:
- HSP90B1 (PMID 16005169)

Interactions in context:
- PD 150606 inhibits the reaction [the compound results in increased expression of HSP90B1 protein] (PMID 16920763)
- PD 150606 inhibits the reaction [the compound results in increased expression of HSPA5 protein] (PMID 16920763)

Compound: tert-Butylhydroperoxide (MeSH D020122)
